St3gal2: innate immunity interactions
Curated in InnateDB. Organism: Mus musculus.

- Tal1 interacts with St3gal2 (physical association; St3gal2 dna). chromatin immunoprecipitation assay, hematopoietic progenitor cell, hematopoietic cell line, PMID 19346495